Pathway figure: Novel Insights into the Molecular Mechanisms Governing Mdm2 Ubiquitination and Destruction
Paper: Novel Insights into the Molecular Mechanisms Governing Mdm2 Ubiquitination and Destruction. Hiroyuki Inuzuka, et al. Oncotarget. 2010 Nov;1(7):685-690. PMC3248122, Figure 1

Caption: A. In unstressed cells, p53 expression is maintained at basal level due to its interaction with Mdm2, which serves to promote p53 ubiquitination and subsequent destruction. In response to DNA damage, Casein Kinase I (CKI) translocates into the nucleus and phosphorylates Mdm2 at multiple sites. The phosphorylated Mdm2 species are recognized and ubiquitinated by SCFβ-TRCP, and subsequently degraded by the 26S proteasome-dependent pathway.B. p53 phosphorylation by ATM/Chk2 and Mdm2 phosphorylation by CKI positively regulate the p53 pathway. Phosphorylation of p53 by ATM/Chk2 triggers the dissociation of p53 from Mdm2 and stabilizes p53. However, increased p53 activity induces Mdm2 transcription, which serves as a negative feedback loop to induce p53 downregulation. On the other hand, in response to the genotoxic stress, the Mdm2 oncoprotein is quickly degraded by the CKI/SCFβ-TRCPsignaling pathway.
